A biochemical reaction

Equation
D-Glucose 6-phosphate <=> D-Fructose 6-phosphate

Compounds
* D-Fructose 6-phosphate (C00085, C6H13O9P)
* D-Glucose 6-phosphate (C00092, C6H13O9P)

Substrate-product pairs
* D-Fructose 6-phosphate / D-Glucose 6-phosphate (RC00376)

Pathways
* Starch and sucrose metabolism (map00500)
* Metabolic pathways (map01100)
* Biosynthesis of secondary metabolites (map01110)

Name of this reaction: D-glucose-6-phosphate aldose-ketose-isomerase
KEGG reaction R00771

Enzymes
* glucose-6-phosphate isomerase (EC 5.3.1.9)

Orthologs
* glucose-6-phosphate isomerase (GPI, pgi, K01810): human GPI; budding yeast PGI1; Arabidopsis PGI1, AT5G42740; E. coli pgi
* glucose-6-phosphate isomerase, archaeal (pgi1, K06859)
* transaldolase / glucose-6-phosphate isomerase (tal-pgi, K13810)
* glucose/mannose-6-phosphate isomerase (pgi-pmi, K15916)

Cross-references
* RHEA: 11819
